Major metabolic pathway of the anthocyanin cyanidin-O-Beta-glucoside in humans
Dietary Phenolic Compounds: Their Health Benefits and Association with the Gut Microbiota. Yoko Matsumura, et al. Antioxidants (Basel). 2023 Apr;12(4). PMC10135282, F17

Major metabolic pathway of the anthocyanin cyanidin-O-β-glucoside in humans. The presence of intestinal bacteria accelerates the formation of protocatechuic acid through cleavage of the C-ring shown in red letters in figure. Modified from [286].
